Source: MetaCyc pathway diagram

Processes:
1. propanoyl-CoA + succinate <=> succinyl-CoA + propanoate
   catalysed by: succinyl-CoA:acetate CoA-transferase [mitochondrion]; propionyl-CoA:succinate CoA transferase; propionyl-CoA:succinate CoA transferase [mitochondrial matrix]; ScpC
2. succinyl-CoA <=> (R)-methylmalonyl-CoA
   catalysed by: methylmalonyl-CoA mutase [mitochondrion]; MCM; methylmalonyl-CoA mutase; methylmalonyl-CoA mutase (MutA, MutB); methylmalonyl-CoA mutase (methylmalonyl-CoA mutase small subunit, methylmalonyl-CoA mutase large subunit); McmA; methylmalonyl-CoA mutase (methylmalonyl-CoA mutase α subunit, methylmalonyl-CoA mutase β subunit); ScpA (needs or is activated by adenosylcobalamin) (inhibited by Mn2+, Zn2+)
3. (R)-methylmalonyl-CoA + H+ => CO2 + propanoyl-CoA
   catalysed by: ScpB

Pathway name: conversion of succinate to propanoate

Identifier: PWY0-43
